Pathway figure: Cell cycle timing and regulation of replicative histone genes
Paper: Histone supply: Multitiered regulation ensures chromatin dynamics throughout the cell cycle. Shweta Mendiratta, et al. J Cell Biol. 2019 Jan 7;218(1):39-54. PMC6314538, Figure 3
Candidate Homo sapiens genes, from OCR of the figure and alias matching: NPAT, TBP, MYC, SLBP, TUT7, NASP

Caption: Cell cycle timing and regulation of replicative histone genes. The replicative variant H3.1 is deposited by CAF-1 in a DNA synthesis–coupled manner, mostly during replication in S phase. Expression peaks at the G1/S transition, and its transcription is regulated in concert with other replicative histone genes located within the histone clusters. Their pre-mRNAs are processed through a distinct pathway that involves the recognition of two unique cis-regulatory elements: a 3′ stem-loop structure and an HDE. Transcription and pre-mRNA processing are compartmentalized in the nucleus and coordinated in HLBs. HLB assembly and transcriptional activation is initiated by NPAT. NPAT is phosphorylated by the Cyclin E/CDK2 complex at the G1/S transition. The maturation of histone pre-mRNAs requires the endonucleolytic cleavage of its 3′ tail and is mediated by several factors recruited to HLBs. The U7 snRNP binds the HDE via hybridization of the U7 snRNA. It interacts with SLBP, a protein that specifically recognizes the 3′ stem-loop structure and stabilizes the U7 snRNP association. FLASH is another essential coactivator that promotes the recruitment of transcription factors and interacts with the Lsm11 subunit of the U7 snRNP to recruit the components of the histone cleavage complex. These transcription factors include Symplekin and the CPSF73/CPSF100 heterodimer that catalyzes the 3′ end endonucleolytic cleavage. Mature mRNAs are cleaved downstream of the 3′ stem-loop, which is required for mRNA degradation. SLBP is also degraded at the end of S phase after phosphorylation by the Cyclin A/CDK1 complex. H3 availability is further modulated at the protein level by NASP, a H3-H4 histone chaperone that protects soluble histones from degradation via chaperone-mediated autophagy counteracting Hsc70 and Hsp90.
